Richards2016 - Genome-scale metabolic reconstruction of Methanococcus maripaludis (iMR539) (BioModels BIOMD0000001099): Triacylglycerol Metabolism
Organism: Methanococcus maripaludis
1 reaction and 1 gene.

- H+ + ocdca + 2-octadecanoyl-sn-glycerol 3-phosphate => H2O + 1,2-dioctadecanoyl-sn-glycerol 3-phosphate in the cytosol. Phospholipase A1 (phosphatidate, n-C18:0) (periplasm) (EC 3.1.1.32), encoded by MMP0276.